Type: protein
Organism: Homo sapiens

Targets:
[this protein] down-regulates the activity of TRAF3 by binding. PMID 21885437
[this protein] up-regulates the activity of TAX1BP1 by relocalization. PMID 21885437

Regulator: TNIP1
Identifier: Q15025
Protein name: TNFAIP3-interacting protein 1